Equation: an alpha-D-glucuronoside + H2O = D-glucuronate + an alcohol
Left side:
- an alpha-D-glucuronoside [α-D-glucosiduronate]: CHEBI:58899; formula C6H8O7R, charge -1; SMILES [1*]O[C@H]1O[C@H](C(=O)[O-])[C@@H](O)[C@H](O)[C@H]1O
- H2O [water]: CHEBI:15377; formula H2O, charge 0; SMILES O
Right side:
- D-glucuronate [D-glucopyranuronate]: CHEBI:58720; formula C6H9O7, charge -1; SMILES O=C([O-])[C@H]1OC(O)[C@H](O)[C@@H](O)[C@@H]1O
- an alcohol [alcohol]: CHEBI:30879; formula HOR, charge 0; SMILES *O
Reaction SMILES (left to right): [1*]O[C@H]1O[C@H](C(=O)[O-])[C@@H](O)[C@H](O)[C@H]1O.[H]O[H]>>O=C([O-])[C@H]1OC(O)[C@H](O)[C@@H](O)[C@@H]1O.*O
Status: approved, chemically balanced.
General form of 4 reaction(s):
- 4-O-methyl-alpha-D-glucuronosyl-(1->2)-beta-D-xylosyl-(1->4)-beta-D-xylosyl-(1->4)-beta-D-xylose + H2O = beta-D-xylotriose + 4-O-methyl-beta-D-glucuronate (RHEA:84887)
- 4-O-methyl-alpha-D-glucuronosyl-(1->2)-beta-D-xylosyl-(1->4)-beta-D-xylosyl-(1->4)-beta-D-xylosyl-(1->4)-beta-D-xylose + H2O = beta-D-xylotetraose + 4-O-methyl-beta-D-glucuronate (RHEA:84891)
- 4-O-methyl-alpha-D-glucuronosyl-(1->2)-beta-D-xylose + H2O = beta-D-xylose + 4-O-methyl-beta-D-glucuronate (RHEA:84895)
- 4-O-methyl-alpha-D-glucuronosyl-(1->2)-beta-D-xylosyl-(1->4)-beta-D-xylose + H2O = beta-D-xylobiose + 4-O-methyl-beta-D-glucuronate (RHEA:84899)

Enzymes curated in Swiss-Prot (12 proteins, 12 organisms):
- Aspergillus nidulans (strain FGSC A4 / ATCC 38163 / CBS 112.46 / NRRL 194 / M139) (Emericella nidulans): aguA (Q5AQZ4; experimental; PMID:16844780)
- Aspergillus clavatus (strain ATCC 1007 / CBS 513.65 / DSM 816 / NCTC 3887 / NRRL 1 / QM 1276 / 107): aguA (A1CC12)
- Aspergillus fischeri (strain ATCC 1020 / DSM 3700 / CBS 544.65 / FGSC A1164 / JCM 1740 / NRRL 181 / WB 181) (Neosartorya fischeri): aguA (A1DD80)
- Aspergillus flavus (strain ATCC 200026 / FGSC A1120 / IAM 13836 / NRRL 3357 / JCM 12722 / SRRC 167): aguA (B8NGU1)
- Aspergillus fumigatus (strain ATCC MYA-4609 / CBS 101355 / FGSC A1100 / Af293) (Neosartorya fumigata): aguA (Q4WW45)
- Aspergillus fumigatus (strain CBS 144.89 / FGSC A1163 / CEA10) (Neosartorya fumigata): aguA (B0Y2K1)
- Aspergillus niger: aguA (Q96WX9)
- Aspergillus niger (strain ATCC MYA-4892 / CBS 513.88 / FGSC A1513): aguA (A2R3X3)
- Aspergillus oryzae (strain ATCC 42149 / RIB 40) (Yellow koji mold): aguA (Q2UFP4)
- Aspergillus terreus (strain NIH 2624 / FGSC A1156): aguA (Q0CJP9)
- Aspergillus tubingensis: aguA (O42814)
- Trichoderma reesei (Filamentous fungus) (Hypocrea jecorina): (Q99024)

Enzyme classification: EC 3.2.1.139, alpha-glucuronidase
Gene Ontology function: GO:0046559 alpha-glucuronidase activity
Cross-references: MetaCyc 3.2.1.139-RXN; KEGG R01480
Comment: Published in: - alpha-Glucuronidases in the hydrolysis of wood xylans. Puls, J. Visser, J., Kusters van Someren, M.A., Beldman, G. and Voragen, A.G.J. (Ed.), Xylans and Xylanases, Elsevier, Amsterdam, 1992, pp. 213–224. - Purification and characterization of intracellular α-glucuronidase from Aspergillus niger. Uchida, H., Nanri, T., Kawabata, Y., Kusakabe, I., Murakami, K. Biosci. Biotechnol. Biochem. 56 (1992) 1608–1615.
Rhea entry RHEA:20005.
